Relations of Homo sapiens MAP3K10 in INOH, through Pathway Commons
The pairs below are inferred automatically from reactions and complexes. Any citations are for those, not for the pair itself. Where INOH names a whole class, such as kinases, every member is listed, tested or not.

MAP3K10 changes the state of AKT1 [PMID 13678960, 15996891, 16303314]; AKT2 [PMID 13678960, 15996891, 16303314]; AKT3 [PMID 13678960, 15996891, 16303314].
MAP3K10 controls phosphorylation of AKT1 [PMID 15996891, 16303314]; AKT2 [PMID 15996891, 16303314]; AKT3 [PMID 15996891, 16303314].